NXC736 Attenuates Radiation-Induced Lung Fibrosis via Regulating NLRP3/IL-1B Signaling Pathway
NXC736 Attenuates Radiation-Induced Lung Fibrosis via Regulating NLRP3/IL-1β Signaling Pathway. Sang Yeon Kim, et al. Int J Mol Sci. 2023 Nov;24(22). PMC10671169, F7

Schematic illustration of the molecular mechanisms underlying protective effects of NXC736 in RILF via inhibition of the NLRP3/IL-1β signaling pathway

Possible Homo sapiens genes, matched automatically to the figure's text: S1PR1, S1PR4, SMAD2, SMAD3, NLRP3, SMAD4
